Reaction: Gibberellin A4 (MNXM1364183) + NAD(P)H (MNXM162231) + O2 (MNXM735438) = NAD(P) (MNXM137) + 16alpha,17-epoxy gibberellin A4 (MNXM741716) + H2O (WATER)
Not balanced or not checked.
Compounds:
- Gibberellin A4 (MNXM1364183; keggC:C11864), C19H24O5, charge 0, SMILES C=C1C[C@]23C[C@H]1CC[C@H]2[C@@]12CC[C@H](O)[C@](C)(C(=O)O1)[C@H]2[C@@H]3C(=O)O
- NAD(P)H (MNXM162231; metacycM:NADH-P-OR-NOP), C21H26N7O14P2*, charge -2, SMILES [*]O[C@@H]1[C@H](O)[C@@H](COP(=O)([O-])OP(=O)([O-])OC[C@H]2O[C@@H](N3C=CCC(C(N)=O)=C3)[C@H](O)[C@@H]2O)O[C@H]1N1C=NC2=C1N=CN=C2N
- O2 (MNXM735438; chebi:15379), O2, charge 0, SMILES O=O
- NAD(P) (MNXM137; metacycM:NAD-P-OR-NOP), C21H25N7O14P2*, charge -1, SMILES [*]O[C@@H]1[C@H](O)[C@@H](COP(=O)([O-])OP(=O)([O-])OC[C@H]2O[C@@H]([N+]3=CC=CC(C(N)=O)=C3)[C@H](O)[C@@H]2O)O[C@H]1N1C=NC2=C(N)N=CN=C21
- 16alpha,17-epoxy gibberellin A4 (MNXM741716; metacycM:CPD-12351), C19H23O6, charge -1, SMILES C[C@]12C(=O)O[C@]3(CC[C@@H]1O)[C@@H]1CC[C@@H]4C[C@]1(CC41CO1)[C@@H](C(=O)[O-])[C@@H]32
- H2O (WATER; mnx:WATER), H2O, charge 0, SMILES [H]O[H]

The same reaction in each source database:
- ModelSEED: O2 + H+ + Gibberellin A4 + NADH-P-OR-NOP = H2O + 16alpha, 17-epoxy GA4 + NAD-P-OR-NOP

Names: RXN-11385.c; RXN-11385.r
EC numbers: 1.14.-.-
Source identifiers: ModelSEED rxn21753, ModelSEED rxn21756
MetaNetX MNXR176010
